Proline biosynthesis in Acetobacter tropicalis
Subsystem of Ankrah2021 - Genome scale metabolic model of Drosophila gut microbe Acetobacter tropicalis (BioModels MODEL2002040004), a genome-scale metabolic model of Acetobacter tropicalis. It holds 3 reactions and 5 genes.

reaction | equation | compartment | EC | gene rule | PMID
Ornithine cyclodeaminase | Ornithine -> Ammonium + L-Proline | cytoplasm | 4.3.1.12 | AtDm6_2162 or AtDm6_2124 or AtDm6_2770 | -
Glutamate 5-kinase | ATP + L-Glutamate -> ADP + L-Glutamate 5-phosphate | cytoplasm | 2.7.2.11 | AtDm6_2016 | -
Pyrroline-5-carboxylate reductase | 1-Pyrroline-5-carboxylate + 2 H+ + NADPH -> NADP+ + L-Proline | cytoplasm | 1.5.1.2 | AtDm6_3618 | -

Genes: AtDm6_2162, AtDm6_2124, AtDm6_2770, AtDm6_2016, AtDm6_3618